Galactose metabolism in Yersinia enterocolitica

Class: Carbohydrate metabolism

Member: UDP-glucose 4-epimerase, gene galE, UniProt Q57301, EC 5.1.3.2
  UDP-alpha-D-glucose = UDP-alpha-D-galactose [RHEA:22168]
  Cofactors: NAD(+)
  Function: Involved in the metabolism of galactose. Catalyzes the conversion of UDP-galactose (UDP-Gal) to UDP-glucose (UDP-Glc) through a mechanism involving the transient reduction of NAD (By similarity).
